Curated chemical-gene interactions, Comparative Toxicogenomics Database
Organism: Rattus norvegicus

Interactions in context:
- Allopurinol inhibits the reaction [XDH protein results in increased oxidation of the compound] (PMID 21939274)
- XDH protein results in increased oxidation of the compound (PMID 21939274)

Compound: Quinoxalines (MeSH D011810)
